SYBU
Type: protein
Organism: Homo sapiens
Identifier: Q9NX95
Protein name: Syntabulin

Curated causal relations that act on it:
- KIF5B (Kinesin-1 heavy chain) up-regulates the activity of SYBU by relocalization.
  Evidence (PMID 15459722; Homo sapiens, neuron): Conventional kinesin I heavy chain binds to syntabulin and associates with syntabulin-linked syntaxin vesicles in vivo. These findings suggest that syntabulin functions as a linker molecule that attaches syntaxin-cargo vesicles to kinesin I, enabling the transport of syntaxin-1 to neuronal processes.